Organism: Homo sapiens

Regulation collected from pathway and interaction resources:
- PPP3CA (Protein phosphatase 3 catalytic subunit alpha) acts on [this gene product] [DEPOD; PMID 15147202, 7896780]
- PPP3CB (Serine/threonine-protein phosphatase 2B catalytic subunit beta isoform) acts on [this gene product] [DEPOD; PMID 15147202, 7896780]
- PPP3CC (Serine/threonine-protein phosphatase 2B catalytic subunit gamma isoform) acts on [this gene product] [DEPOD; PMID 15147202, 7896780]
- PPP1CA (Serine/threonine-protein phosphatase PP1-alpha catalytic subunit) acts on [this gene product] [DEPOD; PMID 15147202]
- PPP1CB (Serine/threonine-protein phosphatase PP1-beta catalytic subunit) acts on [this gene product] [DEPOD; PMID 15147202]
- PPP1CC (Serine/threonine-protein phosphatase PP1-gamma catalytic subunit) acts on [this gene product] [DEPOD; PMID 15147202]
- PPP2CA (Serine/threonine-protein phosphatase 2A catalytic subunit alpha isoform) acts on [this gene product] [DEPOD, HPRD; PMID 15147202]
- PPP2CB (Serine/threonine-protein phosphatase 2A catalytic subunit beta isoform) acts on [this gene product] [DEPOD, HPRD; PMID 15147202]
- PRKACA (cAMP-dependent protein kinase catalytic subunit alpha) acts on [this gene product] [HPRD, PhosphoSite, iPTMnet; PMID 15147202]
- PRKCE (Protein kinase C epsilon type) inhibits [this gene product] [HPRD, HPRD-phos, PhosphoPoint, PhosphoSite, SIGNOR, iPTMnet; PMID 15147202]
- DNMT1 (DNA (cytosine-5)-methyltransferase 1) represses transcription of [this gene product] [ExTRI, GEREDB, SIGNOR, TRRUST, DoRothEA confidence D; PMID 16113080, 17065238, 19029285]
- CTNNB1 (Catenin beta-1) induces transcription of [this gene product] [TFactS; PMID 12782598, 15592430]
- AR (Androgen receptor) regulates transcription of [this gene product] [HTRIdb; PMID 20610535]
- ARNT (Aryl hydrocarbon receptor nuclear translocator) induces transcription of [this gene product] [TRRUST, DoRothEA confidence D; PMID 18335162]
- ASCL1 (Achaete-scute homolog 1) induces transcription of [this gene product] [Pavlidis2021; PMID 24682237]
- CREB1 (Cyclic AMP-responsive element-binding protein 1) induces transcription of [this gene product] [TFactS; PMID 14973073]
- DLX1 (Homeobox protein DLX-1) induces transcription of [this gene product] [Pavlidis2021; PMID 28821666]
- DLX2 (Homeobox protein DLX-2) induces transcription of [this gene product] [Pavlidis2021; PMID 28821666]
- FOXP3 (Forkhead box protein P3) regulates transcription of [this gene product] [HTRIdb; PMID 20554955]
- HDAC1 (Histone deacetylase 1) represses transcription of [this gene product] [SIGNOR, TRRUST; PMID 19029285]
- MECP2 (Methyl-CpG-binding protein 2) represses transcription of [this gene product] [SIGNOR, TRRUST, DoRothEA confidence D; PMID 19029285]
- XBP1 (X-box-binding protein 1) induces transcription of [this gene product] [TRRUST, DoRothEA confidence D; PMID 18335162]
- hsa-miR-24-3p targets the mRNA of [this gene product] [miRTarBase; PMID 36814556]
- Dephosphorylation at Thr91 by PPP3CA [DEPOD; PMID 15147202, 7896780]; PPP3CB [DEPOD; PMID 15147202, 7896780]; PPP3CC [DEPOD; PMID 15147202, 7896780]; PPP1CA [DEPOD; PMID 15147202]; PPP1CB [DEPOD; PMID 15147202]; PPP1CC [DEPOD; PMID 15147202]; PPP2CA [DEPOD; PMID 15147202]; PPP2CB [DEPOD; PMID 15147202]
- Phosphorylation at Thr91 by PRKCE [HPRD, KEA, PhosphoSite, SIGNOR; PMID 15147202]; PRKACA [HPRD, PhosphoSite]
- Binding partners, no direction known: ABL1 [DOMINO, SPIKE; PMID 17474147]; AGTRAP [HINT, HuRI, IntAct; PMID 26871637, 32296183]; CMTM5 [HINT, HuRI, IntAct; PMID 26871637, 21516116, 25416956, 32296183]; FYN [DOMINO, SPIKE; PMID 17474147]; [this gene product] [DIP, HINT; PMID 17384644, 23126365]; HAAO [HPRD, HuRI, IntAct, SPIKE; PMID 16189514, 25416956, 31515488, 32296183]; MAL2 [HINT, HuRI, IntAct; PMID 26871637, 32296183]; NCK1 [DOMINO, SPIKE; PMID 17474147]

Intercellular roles and location: extracellular, intracellular, receptor

Target: GAD1
Identifier: Q99259
Protein name: Glutamate decarboxylase 1